GALANIN signalling
Organism: Homo sapiens
Source: CellChatDB v2

Ligand -> receptor pairs (+ joins subunits):
- GAL -> GALR1 (secreted signaling; KEGG: hsa04080)
- GAL -> GALR2 (secreted signaling; KEGG: hsa04080)
- GAL -> GALR3 (secreted signaling; KEGG: hsa04080)
- GALP -> GALR1 (secreted signaling; PMID 23233848)
- GALP -> GALR2 (secreted signaling; PMID 23233848)
- GALP -> GALR3 (secreted signaling; PMID 23233848)

Ligand-side genes: GAL (Galanin peptides); GALP (Galanin-like peptide)
Receptor genes: GALR1 (Galanin receptor type 1); GALR2 (Galanin receptor type 2); GALR3 (Galanin receptor type 3)